D-alanine degradation in Brucella abortus biovar 1 (strain 9-941)

Class: Amino-acid degradation

Sub-pathway: NH(3) and pyruvate from D-alanine
Step 1 of 1: D-amino acid dehydrogenase, gene dadA (BruAb2_0309), UniProt Q579E2, EC 1.4.99.-
  a D-alpha-amino acid + A + H2O = a 2-oxocarboxylate + AH2 + NH4(+) [RHEA:18125]
  Cofactors: FAD
  Function: Oxidative deamination of D-amino acids.
